MNXR173319: 1,4-(1,3;1,4)-beta-D-Glucan 4-glucanohydrolase

Reaction: alpha-cellobiose (MNXM726889) = H2O (WATER)
Not balanced or not checked.
EC numbers: 3.2.1.4 (cellulase)

The same reaction in each source database:
- ModelSEED rxn15376 (1,4-(1,3;1,4)-beta-D-Glucan 4-glucanohydrolase; R02886): H2O = alpha-Cellobiose
